2-(3,4-dimethoxybenzyl)-7-(1-(1-hydroxyethyl)-4-phenylbutyl)-5-methylimidazo(5,1-f)(1,2,4)triazin-4 (3H)-one
organism not stated, Comparative Toxicogenomics Database, MeSH C539142

2-(3,4-dimethoxybenzyl)-7-(1-(1-hydroxyethyl)-4-phenylbutyl)-5-methylimidazo(5,1-f)(1,2,4)triazin-4 (3H)-one results in increased susceptibility to protein:
- NPPA (PMID 24899690)

2-(3,4-dimethoxybenzyl)-7-(1-(1-hydroxyethyl)-4-phenylbutyl)-5-methylimidazo(5,1-f)(1,2,4)triazin-4 (3H)-one binds to protein:
- PDE2A (PMID 23899287)

2-(3,4-dimethoxybenzyl)-7-(1-(1-hydroxyethyl)-4-phenylbutyl)-5-methylimidazo(5,1-f)(1,2,4)triazin-4 (3H)-one results in decreased activity of protein:
- PDE2A (PMID 16621444)

Interactions in context:
- 2-(3,4-dimethoxybenzyl)-7-(1-(1-hydroxyethyl)-4-phenylbutyl)-5-methylimidazo(5,1-f)(1,2,4)triazin-4 (3H)-one inhibits the reaction [PDE2A protein results in increased hydrolysis of Cyclic GMP] (PMID 19684253)

Effects on cell and tissue processes:
- 2-(3,4-dimethoxybenzyl)-7-(1-(1-hydroxyethyl)-4-phenylbutyl)-5-methylimidazo(5,1-f)(1,2,4)triazin-4 (3H)-one promotes the reaction [NPPA protein results in increased vasodilation], in Pulmonary Artery (PMID 24899690)
- 2-(3,4-dimethoxybenzyl)-7-(1-(1-hydroxyethyl)-4-phenylbutyl)-5-methylimidazo(5,1-f)(1,2,4)triazin-4 (3H)-one promotes the reaction [NPPA protein results in increased vasodilation], in Aorta (PMID 24899690)
